FR-900098 and FR-33289 antibiotics biosynthesis

10 reactions in ModelSEED biochemistry, ordered through shared intermediates.

1. phosphoenolpyruvate 2,3-phosphonomutase (rxn00462): 3-Phosphonopyruvate => Phosphoenolpyruvate + H+. EC 5.4.2.9; dG'0 -4.2 +/- 0.0 kcal/mol (openTECR)
2. unnamed reaction (rxn48545): H2O + Acetyl-CoA + 3-Phosphonopyruvate => CoA + H+ + (R)-2-(phosphomethyl)malate. EC 2.3.3.19
3. unnamed reaction (rxn42016): (R)-2-(phosphomethyl)malate <=> 3-phosphonomethylmalate. dG'0 1.8 +/- 0.2 kcal/mol (eQuilibrator)
4. unnamed reaction (rxn42958): H+ + Acceptor + 3-phosphonomethylmalate <=> CO2 + 2-Oxo-4-phosphonobutanoate + Donor-H2
5. 2-amino-4-phosphonobutyrate synthase (rxn44783): H+ + 2-Oxo-4-phosphonobutanoate + Aminated-Amine-Donors <=> 2-amino-4-phosphonobutanoate + Deaminated-Amine-Donors
6. unnamed reaction (rxn47210): CTP + H+ + 2-amino-4-phosphonobutanoate <=> CO2 + PPi + CMP-5'-3-(aminopropyl)phosphonate
7. unnamed reaction (rxn41149): NADPH + O2 + CMP-5'-3-(aminopropyl)phosphonate => H2O + NADP + CMP-5'-N-hydroxy-3-(aminopropyl)phosphonate
8. unnamed reaction (rxn45046): Acetyl-CoA + CMP-5'-N-hydroxy-3-(aminopropyl)phosphonate <=> CoA + CMP-5'-3-(N-acetyl-N-hydroxy)aminopropylphosphonate
9. unnamed reaction (rxn42681): H2O + CMP-5'-3-(N-acetyl-N-hydroxy)aminopropylphosphonate => CMP + H+ + FR 900098
10. unnamed reaction (rxn42372): O2 + 2-Oxoglutarate + FR 900098 => CO2 + Succinate + (R)-(3-(acetylhydroxyamino)-2-hydroxypropyl)phosphonate

Classes: Antibiotic Biosynthesis; Secondary Metabolite Biosynthesis